Ddit3 (DNA-damage inducible transcript 3)
Mus musculus, TRRUST v2

Content: regulatory links found by sentence-based text mining and checked by hand

Activated targets (1):
- Bbc3 (BCL2 binding component 3): PMID 21159964

Repressed targets (1):
- Nos3 (nitric oxide synthase 3, endothelial cell): PMID 22265908
